Possible Homo sapiens genes, matched automatically to the figure's text: BCL2, MCL1, APAF1, MYC, XIAP, BAD, HRK

Caption: To initiate apoptosis, cellular stress or damage signals [1] unleash pro-apoptotic proteins (BH3-only ‘activators’ of apoptosis) via their upregulation (BIM or PUMA) or cleavage (BID cleaved to form truncated tBID) [2], which can either be bound and sequestered by pro-survival proteins such as BCL-2, BCL-XL or MCL1 [3] or, when these pro-survival proteins are saturated or absent, can activate BAX and/or BAK [4]. Activated BAX or BAK oligomerize and form pores to cause mitochondrial outer membrane permeabilization (MOMP), resulting in the release of apoptogenic molecules including SMAC, OMI and cytochrome c from the mitochondrial intermembrane space. Cytochrome c binds APAF1 in the cytosol to form the apoptosome (5), which serves as a platform for the activation of caspase 9, which then goes on to activate the effector caspases 3 and 7 (6) to dismantle the cell and prepare it for phagocytosis. Caspase activation can be blocked by XIAP (7), which in turn is inhibited by the released SMAC and OMI proteins from mitochondria (7). Upstream damage or stress signalling can also activate BH3-only ‘sensitizer’ proteins that don’t efficiently activate BAX and BAK but inhibit the activity of pro-survival BCL-2 family proteins to release any sequestered BH3-only activators, which trigger MOMP (8). BH3 mimetics are a novel class of agents that are able to sensitize cells to apoptosis by blocking the activity of pro-survival BCL-2 family proteins (9).
Paper: Regulation of apoptosis in health and disease: the balancing act of BCL-2 family proteins. Rumani Singh, et al. Nat Rev Mol Cell Biol. ;20(3):175-193. PMC7325303, Figure 1:
Pathway figure: Apoptosis in health and disease: the balancing act of BCL-2 family proteins
